Organism: Homo sapiens
Source: DisGeNet, disease

Members (4):
1. EDAR, EDARADD, KDF1, TRAF6

Category: Autosomal dominant hypohidrotic ectodermal dysplasia syndrome (disorder)